SynGO synapse annotation of Kcnn2
GO-CAM causal activity model. Organism: Mus musculus.
Rationale: Fig.4: "Electron micrographs of the cerebellar cortex showing immunoreactivity for SK2 during postnatal development as detected using a pre-embedding immunogold method." - "At P21, the highest density of SK2 immunoparticles was detected along the extrasynaptic plasma membrane of PC dendritic spines, followed by dendritic shafts (Figures 4K-L; Table Table1).1). At the presynaptic level, immunolabelling for SK2 was identifiable in PF synapses and their terminals (Figures 4M-N; Table Table1).1)." 27/3/2018 Pim - Based on the known transmembrane topology of the protein, the "integral component of ... membrane" term was chosen.. Experimental description: - "OF-1 mice from the day of birth (P0) to adulthood obtained from the Animal H..."

Annotated activities:
1. activity of Kcnn2 [electron microscopy, immunodetection assay: PMID 25565979]
   occurs in: postsynaptic membrane (part of glutamatergic synapse (part of cerebellum)) [PMID 25565979]

Gene products: Kcnn2